Network: Alternative pathway of complement activation
KEGG network element N00463, Homo sapiens
Type: Reference

Definition:
C3 -> (VSIG4,CR1,CR2,CR3,CR4,(C5+C6+C7+C8+C9))

Steps:
1) C3 activates (VSIG4,CR1,CR2,CR3,CR4,(C5+C6+C7+C8+C9)) (VSIG4, CR1, CR2, (ITGAM+ITGB2), (ITGAX+ITGB2), (C5+C6+C7+(C8A, C8B, C8G)+C9)).

Genes:
C3; complement C3 (GeneID 718)
VSIG4; V-set and immunoglobulin domain containing 4 (GeneID 11326)
CR1; complement C3b/C4b receptor 1 (Knops blood group) (GeneID 1378)
CR2; complement C3d receptor 2 (GeneID 1380)
ITGAM; integrin subunit alpha M (GeneID 3684)
ITGB2; integrin subunit beta 2 (GeneID 3689)
ITGAX; integrin subunit alpha X (GeneID 3687)
C5; complement C5 (GeneID 727)
C6; complement C6 (GeneID 729)
C7; complement C7 (GeneID 730)
C8A; complement C8 alpha chain (GeneID 731)
C8B; complement C8 beta chain (GeneID 732)
C8G; complement C8 gamma chain (GeneID 733)
C9; complement C9 (GeneID 735)

Network maps:
Complement activation (viruses) (nt06136)
Herpes simplex virus 1 (HSV-1) (nt06168)
Kaposi sarcoma-associated herpesvirus (KSHV) (nt06164)

Pathways:
Complement and coagulation cascades (hsa04610)

References:
Ricklin D and Lambris JD. Complement in immune and inflammatory disorders: pathophysiological mechanisms. J Immunol 190:3831-8 (2013) doi:10.4049/jimmunol.1203487
Bohlson SS et al. Complement, c1q, and c1q-related molecules regulate macrophage polarization. Front Immunol 5:402 (2014) doi:10.3389/fimmu.2014.00402
Xu H and Chen M. Targeting the complement system for the management of retinal inflammatory and degenerative diseases. Eur J Pharmacol 787:94-104 (2016) doi:10.1016/j.ejphar.2016.03.001
